Organism: Homo sapiens
Category: Metabolic

Description
Metabolites of Acamprosate are predicted with biotransformer.

Proteins
Cytochrome P450 3A4 (CYP3A4, P08684)

Compounds and other labels in the diagram
Acamprosate; Liver

References
PMID 35536252

Pathway: Acamprosate Predicted Metabolism Pathway new (PW175958)